Organism: Homo sapiens
Source: HPA subcellular, location

Members (148):
ACSL3, ACTL6B, ANG, ATAD1, ATXN7L2, AZIN1, BOP1, BPGM, BYSL, C11orf68, C1orf159, C1orf210, CC2D2B, CCDC148, CCDC59, CCDC86, CENPH, CKAP5, CPS1, CSRNP3, DDX18, DDX21, DENND4A, DGAT1, DIMT1, DNAJB13, DNTTIP1, DNTTIP2, DPH6, DPPA4, DTWD1, EBNA1BP2, EMG1, EMX1, EN1, ERGIC2, ETV4, EXOSC10, FAM131A, FAM3A, FEZ2, FOXM1, FTSJ3, GNL2, GNL3, GON7, GPALPP1, GRWD1, GTPBP4, H1-10
H1-2, HELZ, HERPUD2, HMGA2, IGF1R, IKBIP, INO80E, INTS4, IQGAP3, KDM6A, KLHDC9, KNOP1, KRR1, L3MBTL3, LRRC23, LRRN4, LRWD1, LYAR, MAGEH1, MAPK13, MAPKBP1, METTL22, MFSD9, MKI67, MNDA, MPHOSPH10, MPND, MXI1, MYO10, NCL, NIFK, NIN, NOC2L, NOC3L, NPM1, NTRK3, OSER1, PAPSS1, PARP10, PDCD11, PES1, PHF2, PHIP, PHLDA1, PLPP4, PPID, PRR19, PTMS, PTPN11, PWP1
RBL2, RESF1, RIOX1, RNF169, RPF2, RPL22L1, RPL5, RRN3, RRP15, RRP1B, RSL1D1, RSL24D1, SETD7, SF3B3, SFR1, SH3TC1, SMARCA4, SOSTDC1, SRFBP1, SURF2, SURF6, SUZ12, SYDE2, TIGD1, TMA7, TP53TG5, TYW1, TYW1B, UBLCP1, USP36, USP46, UTP18, UTY, VAX1, WDR82, ZC3H14, ZCCHC10, ZCCHC2, ZFAND2B, ZFP41, ZNF202, ZNF300, ZNF404, ZNF668, ZNF800, ZNF816, ZNF860, ZZZ3

Category: Nucleoli rim